Intracellular signaling events downstream of the P2Y1 and P2Y12 receptors
Central role of the P2Y12 receptor in platelet activation. Robert T. Dorsam, et al. J Clin Invest. 2004 Feb 1;113(3):340-345. PMC324551, F3

Intracellular signaling events downstream of the P2Y1 and P2Y12 receptors. ADP binds to the P2Y12 receptor and causes a number of intracellular signaling events downstream of the Gipathway that contribute to fibrinogen receptor activation and platelet aggregation. The P2Y12 receptor–mediated inhibition of adenylyl cyclase is not directly responsible for fibrinogen receptor activation. Potassium channels and PI3K are also activated by the P2Y12 receptor. Both Rap1b and Akt are signaling mediators that contribute to platelet aggregation and are activated in a PI3K-dependent manner. Other mediators of P2Y12signaling remain to be elucidated.

Automatic matches of the figure's words to Homo sapiens gene names (unchecked): PIK3R4, PRKD3, PRKCH, PIK3R5, WDTC1, AKT2, PRKCI, PIK3R6, PRKCG, AKT3, PRKCB, PRKCE, AKT1, FGB, FGA, PRKCA, PRKCD, PIK3CB, RAP1B, PIK3CA, PIK3CG, PRKCQ, PIK3CD, P2RY12, PIK3R3, FGG, PRKCZ
